Serpina1c (MGI:MGI:891969)
GO-CAM causal activity model. Organism: Mus musculus.

Annotated activities:
- Serpina1c acts causally upstream of or within response to peptide hormone [PMID 15795238]
- Serpina1c acts causally upstream of or within response to cytokine (occurs in bone marrow) [PMID 15795238]
Other statements:
- Serpina1c (located in extracellular region) [PMID 11961105]